Drug: Calusterone (USAN/INN)
KEGG drug D03338

Properties
- Formula: C21H32O2
- Exact mass: 316.2402
- Mol weight: 316.48

Efficacy
- Antineoplastic

Targets
- NR3C4 (AR)

Classification
- Target-based classification of drugs > Nuclear receptors > Estrogen like receptors > 3-Ketosteroid receptor > NR3C4 (AR)

Cross-references
- CAS: 17021-26-0
- PubChem: 17397488
- LigandBox: D03338
- NIKKAJI: J9.069G
